# siroheme decarboxylase
EC 4.1.1.111
Class: Lyases > Carbon-carbon lyases > Carboxy-lyases
Systematic name: siroheme carboxy-lyase
Also called: sirohaem decarboxylase; nirDLHG (gene name); ahbAB (gene name)

[Reaction]
- siroheme = 12,18-didecarboxysiroheme + 2 CO2

[Reactions in KEGG]
- Siroheme <=> 12,18-Didecarboxysiroheme + 2 CO2 (R12000)

[Substrates]
- siroheme

[Products]
- 12,18-didecarboxysiroheme; CO2

[Pathways]
- Porphyrin metabolism (map00860)
- Metabolic pathways (map01100)
- Biosynthesis of secondary metabolites (map01110)

[Comment]
- The enzyme from archaea is involved in an alternative heme biosynthesis pathway. The enzyme from denitrifying bacteria is involved in the heme d1 biosynthesis pathway.

[Orthologs]
- siroheme decarboxylase (ahbAB, K22225)

[History]
- EC 4.1.1.111 created 2018

[References]
- Bali S et al. Molecular hijacking of siroheme for the synthesis of heme and d1 heme. Proc Natl Acad Sci U S A 108:18260-5 (2011) PMID:21969545
- Kuhner M et al. The alternative route to heme in the methanogenic archaeon Methanosarcina barkeri. Archaea 2014:327637 (2014) PMID:24669201
- Palmer DJ et al. The structure, function and properties of sirohaem decarboxylase--an enzyme with structural homology to a transcription factor family that is part of the alternative haem biosynthesis pathway. Mol Microbiol 93:247-61 (2014) PMID:24865947
- Haufschildt K et al. The crystal structure of siroheme decarboxylase in complex with iron-uroporphyrin III reveals two essential histidine residues. J Mol Biol 426:3272-3286 (2014) PMID:25083922
